MNXR197251: 1,5-anhydro-D-fructose hydro-lyase (ascopyrone-M-forming)

Reaction: 1,5-anhydro-D-fructose = 1,5-Anhydro-4-deoxy-D-glycero-hex-3-en-2-ulose + H2O
Mass and charge balanced.
Compounds:
- 1,5-anhydro-D-fructose (MNXM1060; chebi:16715), C6H10O5, charge 0, SMILES O=C1CO[C@H](CO)[C@@H](O)[C@@H]1O
- 1,5-Anhydro-4-deoxy-D-glycero-hex-3-en-2-ulose (MNXM1364727; seedM:cpd21065), C6H8O4, charge 0, SMILES O=C1CO[C@H](CO)CC1=O
- H2O (WATER; mnx:WATER), H2O, charge 0, SMILES [H]O[H]
EC numbers: 4.2.1.110 (aldos-2-ulose dehydratase); 4.2.1.111 (1,5-anhydro-D-fructose dehydratase)

The same reaction in each source database:
- ModelSEED rxn16540 (1,5-anhydro-D-fructose hydro-lyase (ascopyrone-M-forming); 1,5-anhydro-D-arabino-hex-2-ulose dehydratase; 1,5-anhydro-D-fructose 4-dehydratase; 1,5-anhydro-D-fructose dehydratase; 1,5-anhydro-D-fructose hydro-lyase; 1,5-anhydro-D-fructose hydrolyase; AF dehydratase; AFDH; R09694): 1,5-Anhydro-D-fructose = H2O + 1,5-Anhydro-4-deoxy-D-glycero-hex-3-en-2-ulose
